Fructose(pyranose) (cpd03014) in ModelSEED biochemistry

formula C6H12O6, charge 0, mass 180.0; SMILES OC[C@]1(O)OC[C@@H](O)[C@@H](O)[C@@H]1O; InChIKey LKDRXBCSQODPBY-ZXXMMSQZSA-N

Synonyms: alpha-D-fructopyranose

KEGG C05003; MetaCyc CPD-10725

Formed in:
- H2O [inside] + ATP [inside] + Fructose(pyranose) [outside] => ADP [inside] + Phosphate [inside] + H+ [inside] + Fructose(pyranose) [inside] (rxn18371, EC 3.6.3.17)
- Fructose(pyranose) [outside] <=> Fructose(pyranose) [inside] (rxn29392)
- H+ [outside] + Fructose(pyranose) [outside] <=> H+ [inside] + Fructose(pyranose) [inside] (rxn29565)